Caption: Schematic of the entire signaling pathway described, including the interaction between miR-31 and RASA1, along with a brief description of the portion of the RAS-MAPK pathway mentioned in the article.
Paper: MicroRNA-31 Activates the RAS Pathway and Functions as an Oncogenic MicroRNA in Human Colorectal Cancer by Repressing RAS p21 GTPase Activating Protein 1 (RASA1). Defang Sun, et al. J Biol Chem. 2013 Mar 29;288(13):9508-9518. PMC3611019, FIGURE 6
Pathway figure: Schematic of the entire signaling pathway described, including the interaction between miR-31 and RASA1, along with a brief description of the portion of the RAS-MAPK pathway mentioned in the article
